[LM4] Designer receptors exclusively activated by designer drugs (DREADDs)-based tools aimed at G protein-coupled receptor (GPCR) allosterism
DREADDs: novel tools for drug discovery and development. Hyeong-Min Lee, et al. Drug Discov Today. ;19(4):469-473. PMC4004703, Figure 2

[LM4] Designer receptors exclusively activated by designer drugs (DREADDs)-based tools aimed at G protein-coupled receptor (GPCR) allosterism. (A) Engineered-functionally selective DREADDs can provide valuable information regarding the complexity of GPCRs in relation to their signaling and pharmacology. (B) After determining which signaling pathway has potential clinical properties, these DREADD variants could directly be applied to in vivo systems. (C) The results of this approach would provide insights into new therapeutic possibilities and novel profiles of drugs against GPCR targets.

Text mining of the figure suggests these Homo sapiens genes: HAS1, RHOD, MAPK1, MAPK3
